MNXR165194: cyclic 2,3-diphosphoglycerate synthase

Reaction: H(+) (MNXM1) + ATP (MNXM3) + (2R)-2,3-bisphosphoglycerate (MNXM892) = ADP (MNXM40333) + cyclic 2,3-bisphosphoglycerate (MNXM819588) + phosphate (MNXM9)
Mass and charge balanced.
Compounds:
- H(+) (MNXM1; mnx:PROTON), H, charge 1, SMILES [H+]
- ATP (MNXM3; chebi:30616), C10H12N5O13P3, charge -4, SMILES NC1=NC=NC2=C1N=CN2[C@@H]1O[C@H](COP(=O)([O-])OP(=O)([O-])OP(=O)([O-])[O-])[C@@H](O)[C@H]1O
- (2R)-2,3-bisphosphoglycerate (MNXM892; chebi:58248), C3H3O10P2, charge -5, SMILES O=C([O-])[C@@H](COP(=O)([O-])[O-])OP(=O)([O-])[O-]
- ADP (MNXM40333; chebi:456216), C10H12N5O10P2, charge -3, SMILES NC1=NC=NC2=C1N=CN2[C@@H]1O[C@H](COP(=O)([O-])OP(=O)([O-])[O-])[C@@H](O)[C@H]1O
- cyclic 2,3-bisphosphoglycerate (MNXM819588; metacycM:CPD-22623), C3H3O9P2, charge -3, SMILES O=C([O-])[C@@H]1COP(=O)([O-])OP(=O)([O-])O1
- phosphate (MNXM9; chebi:43474), HO4P, charge -2, SMILES [H]OP(=O)([O-])[O-]
EC numbers: 6.5.1.9 (cyclic 2,3-diphosphoglycerate synthase)

The same reaction in each source database:
- MetaCyc RXN-20986: 2,3-diphospho-D-glycerate + ATP + H+ => cyclic 2,3-bisphosphoglycerate + ADP + phosphate
